Regulog: Zur - Various betaproteobacteria
Species: Various betaproteobacteria
Database: RegPrecise 3
Biological process: Zinc homeostasis
Effector: Zinc ion, (Zn2+)
Regulator family: FUR
Regulator type: Transcription factor
Regulation mode: repressor
Genomes: Azoarcus sp. EbN1 (5 genes); Thauera sp. MZ1T (9 genes); Nitrosomonas europaea ATCC 19718 (1 genes); Methylobacillus flagellatus KT (10 genes); Nitrosospira multiformis ATCC 25196 (3 genes)
Most common sites: GAAATGCTACAATGTTGCATTAG, TTGATGCAACATTGTAGCATTAG, CTAATGCTACAATGTTGCATCAA, TAATTGCAACATAGTTGCGTTTT, TAATTGCAACAATGTTGCGGCTA, AATATGCAACAATGTTGCAATTT

Regulated gene orthologs, most conserved first:
- zur (Zinc uptake regulation protein Zur): 2 of 5 genomes (ebA1809, Tmz1t_3496)
- znuC (Zinc ABC transporter, ATP-binding protein ZnuC): 2 of 5 genomes (ebA1812, Tmz1t_3498)
- znuB (Zinc ABC transporter, inner membrane permease protein ZnuB): 2 of 5 genomes (ebA1813, Tmz1t_3499)
- znuA (Zinc ABC transporter, periplasmic-binding protein ZnuA): 2 of 5 genomes (ebA1814, Tmz1t_3500)
- PF10986 (Predicted ABC transport system, substrate-binding protein): 2 of 5 genomes (Tmz1t_3495, Mfla_0706)
- COG1124 (Predicted ABC transport system, ATP-binding protein): 2 of 5 genomes (Tmz1t_3494, Mfla_0705)
- COG0577 (Predicted ABC transport system, permease protein): 2 of 5 genomes (Tmz1t_3493, Mfla_0704)
- PF11736 (Lipoprotein, putative): 2 of 5 genomes (Tmz1t_3492, Mfla_0703)
- omr2 (Predicted zinc-related TonB-dependent outer membrane transporter): 2 of 5 genomes (NE1721, Nmul_A2510)
- ebA1811 (Hypothetical protein): 1 of 5 genomes (ebA1811)
- Tmz1t_3497 (Hypothetical protein): 1 of 5 genomes (Tmz1t_3497)
- rpmJ2 (50S ribosomal protein L36 paralog): 1 of 5 genomes (Mfla_1288)
- dksA2 (DnaK suppressor protein): 1 of 5 genomes (Mfla_1232)
- yciC2 (Putative zinc chaperone, COG0523 family): 1 of 5 genomes (Mfla_1231)
- yciC3 (Putative zinc chaperone, COG0523 family): 1 of 5 genomes (Mfla_1230)
- omr (Predicted zinc-related TonB-dependent outer membrane transporter): 1 of 5 genomes (Mfla_0708)
- zip (Zinc transporter, ZIP family): 1 of 5 genomes (Mfla_0707)
